Caption: IL-6 stimulation induces STAT3 activation, promoting EMT and stemness. In parallel, IL-6–induced PTPRD expression leads to STAT3 dephosphorylation to curb the overactivation of STAT3 signaling. Loss of PTPRD function in breast cancer cells leads to overactivation of STAT3 and promotes tumorigenesis.
Paper: Protein tyrosine phosphatase receptor-type δ acts as a negative regulator suppressing breast cancer. Xiaotang Yu, et al. Oncotarget. 2017 Nov 17;8(58):98798-98811. PMC5716768, F6
Pathway figure: Protein tyrosine phosphatase receptor-type D acts as a negative regulator suppressing breast cancer
